Limonene and pinene degradation in Kluyveromyces lactis NRRL Y-1140
Subsystem of OptFlux repository model iOD907, a genome-scale metabolic model of Kluyveromyces lactis NRRL Y-1140. It holds 2 reactions and 1 gene.

1. R06411 C3 (cis-2-Methyl-5-isopropylhexa-2,5-dienoyl-CoA+H2O<=>3-Hydroxy-2,6-dimethyl-5-methylene-heptanoyl-CoA), EC 4.2.1.17
   C11946 cis-2-Methyl-5-isopropylhexa-2,5-dienoyl-CoA + C00001 H2O ⇌ C11947 3-Hydroxy-2,6-dimethyl-5-methylene-heptanoyl-CoA  (cytoplasmic)
   Genes: FOX2_KLULA_KLLA0E13817g

2. R06412 C3 (trans-2-Methyl-5-isopropylhexa-2,5-dienoyl-CoA+H2O<=>3-Hydroxy-2,6-dimethyl-5-methylene-heptanoyl-CoA), EC 4.2.1.17
   C11945 trans-2-Methyl-5-isopropylhexa-2,5-dienoyl-CoA + C00001 H2O ⇌ C11947 3-Hydroxy-2,6-dimethyl-5-methylene-heptanoyl-CoA  (cytoplasmic)
   Genes: FOX2_KLULA_KLLA0E13817g